MNXR129787: reaction in the MetaNetX namespace

Reaction: H(+) + oxirane + chloride = 2-chloroethanol
Mass and charge balanced.
EC numbers: 3.8.1

The same reaction in each source database:
- SABIO-RK 10512: 2-Chloroethanol = HCl + Ethylene oxide
